UBC13-UEV1a complex

Organism: Homo sapiens

Subunits:
Ubiquitin-conjugating enzyme E2 N (UBE2N, UniProt P61088), EC 6.3.2.19. The UBE2V1-UBE2N and UBE2V2-UBE2N heterodimers catalyze the synthesis of non-canonical 'Lys-63'-linked polyubiquitin chains. This type of polyubiquitination does not lead to protein degradation by the proteasome. Mediates transcriptional activation of target genes. Plays a role in the control of progress through the cell cycle and differentiation. Plays a role in the error-free DNA repair pathway and contributes to the survival of cells after DNA damage. Acts together with the E3 ligases, HLTF and SHPRH, in the 'Lys-63'-linked poly-ubiquitination of PCNA upon genotoxic stress, which is required for DNA repair. Appears to act together with E3 ligase RNF5 in the 'Lys-63'-linked polyubiquitination of JKAMP thereby regulating JKAMP function by decreasing its association with components of the proteasome and ERAD. Promotes TRIM5 capsid-specific restriction activity and the UBE2V1-UBE2N heterodimer acts in concert with TRIM5 to generate 'Lys-63'-linked polyubiquitin chains which activate the MAP3K7/TAK1 complex which in turn results in the induction and expression of NF-kappa-B and MAPK-responsive inflammatory genes (By similarity).
Ubiquitin-conjugating enzyme E2 variant 1 (UBE2V1, UniProt Q13404). Has no ubiquitin ligase activity on its own. The UBE2V1-UBE2N heterodimer catalyzes the synthesis of non-canonical poly-ubiquitin chains that are linked through Lys-63. This type of poly-ubiquitination activates IKK and does not seem to involve protein degradation by the proteasome. Plays a role in the activation of NF-kappa-B mediated by IL1B, TNF, TRAF6 and TRAF2. Mediates transcriptional activation of target genes. Plays a role in the control of progress through the cell cycle and differentiation. Plays a role in the error-free DNA repair pathway and contributes to the survival of cells after DNA damage. Promotes TRIM5 capsid-specific restriction activity and the UBE2V1-UBE2N heterodimer acts in concert with TRIM5 to generate 'Lys-63'-linked polyubiquitin chains which activate the MAP3K7/TAK1 complex which in turn results in the induction and expression of NF-kappa-B and MAPK-responsive inflammatory genes.